MNXR204454: reaction in the MetaNetX namespace

Reaction: UDP (MNXM1102128) + Core 3 (MNXM1563935) = UDP-N-acetyl-alpha-D-glucosamine (MNXM1104529) + N-Acetyl-alpha-D-galactosaminyl-polypeptide (MNXM7559)
Not balanced or not checked.
Compounds:
- UDP (MNXM1102128; chebi:58223), C9H11N2O12P2, charge -3, SMILES O=C1C=CN([C@@H]2O[C@H](COP(=O)([O-])OP(=O)([O-])[O-])[C@@H](O)[C@H]2O)C(=O)N1
- Core 3 (MNXM1563935; vmhM:core3), C16H27N2O10*, charge 0, SMILES [*]C1O[C@H](CO)[C@H](O)[C@H](O[C@@H]2O[C@H](CO)[C@@H](O)[C@H](O)[C@H]2NC(C)=O)[C@H]1NC(C)=O
- UDP-N-acetyl-alpha-D-glucosamine (MNXM1104529; chebi:57705), C17H25N3O17P2, charge -2, SMILES CC(=O)N[C@H]1[C@@H](OP(=O)([O-])OP(=O)([O-])OC[C@H]2O[C@@H](N3C=CC(=O)NC3=O)[C@H](O)[C@@H]2O)O[C@H](CO)[C@@H](O)[C@@H]1O
- N-Acetyl-alpha-D-galactosaminyl-polypeptide (MNXM7559; keggC:C04387), C8H14NO6*, charge 0, SMILES [*]O[C@H]1O[C@H](CO)[C@H](O)[C@H](O)[C@H]1NC(C)=O

The same reaction in each source database:
- VMH CORE3GTg: UDP-N-acetyl-alpha-D-glucosamine(2-) + Tn antigen => h + UDP + Core 3
